Equation: a (3R)-3-hydroxyacyl-CoA = a (2E)-enoyl-CoA + H2O
Left side:
- a (3R)-3-hydroxyacyl-CoA [(R)-3-hydroxyacyl-CoA(4−)]: CHEBI:57319; formula C24H35N7O18P3SR, charge -4; SMILES [1*][C@@H](O)CC(=O)SCCNC(=O)CCNC(=O)[C@H](O)C(C)(C)COP(=O)([O-])OP(=O)([O-])OC[C@H]1O[C@@H](n2cnc3c(N)ncnc32)[C@H](O)[C@@H]1OP(=O)([O-])[O-]
Right side:
- a (2E)-enoyl-CoA [2,3-trans-enoyl CoA(4−)]: CHEBI:58856; formula C24H33N7O17P3SR, charge -4; SMILES [1*]/C=C/C(=O)SCCNC(=O)CCNC(=O)[C@H](O)C(C)(C)COP(=O)([O-])OP(=O)([O-])OC[C@H]1O[C@@H](n2cnc3c(N)ncnc32)[C@H](O)[C@@H]1OP(=O)([O-])[O-]
- H2O [water]: CHEBI:15377; formula H2O, charge 0; SMILES O
Reaction SMILES (left to right): [1*][C@@H](O)CC(=O)SCCNC(=O)CCNC(=O)[C@H](O)C(C)(C)COP(=O)([O-])OP(=O)([O-])OC[C@H]1O[C@@H](N2C=NC3=C2N=CN=C3N)[C@H](O)[C@@H]1OP(=O)([O-])[O-]>>[1*]/C=C/C(=O)SCCNC(=O)CCNC(=O)[C@H](O)C(C)(C)COP(=O)([O-])OP(=O)([O-])OC[C@H]1O[C@@H](N2C=NC3=C2N=CN=C3N)[C@H](O)[C@@H]1OP(=O)([O-])[O-].[H]O[H]
Status: approved, chemically balanced.
Specific form of: a 3-hydroxy-fatty acyl-CoA = a (2E)-enoyl-CoA + H2O (RHEA:33767)
General form of 33 reaction(s):
- (3R)-3-hydroxybutanoyl-CoA = (2E)-butenoyl-CoA + H2O (RHEA:17849)
- (3R)-hydroxy-(9Z,12Z,15Z,18Z)-tetracosatetraenoyl-CoA = (2E,9Z,12Z,15Z,18Z)-tetracosapentaenoyl-CoA + H2O (RHEA:39343)
- (3R)-hydroxy-(11Z,14Z,17Z,20Z)-hexacosatetraenoyl-CoA = (2E,11Z,14Z,17Z,20Z)-hexacosapentaenoyl-CoA + H2O (RHEA:39351)
- (3R)-hydroxy-(13Z,16Z,19Z,22Z)-octacosatetraenoyl-CoA = (2E,13Z,16Z,19Z,22Z)-octacosapentaenoyl-CoA + H2O (RHEA:39363)
- (3R)-hydroxy-(15Z,18Z,21Z,24Z)-triacontatetraenoyl-CoA = (2E,15Z,18Z,21Z,24Z)-triacontapentaenoyl-CoA + H2O (RHEA:39375)
- (3R)-hydroxy-(17Z,20Z,23Z,26Z)-dotriacontatetraenoyl-CoA = (2E,17Z,20Z,23Z,26Z)-dotriacontapentaenoyl-CoA + H2O (RHEA:39387)
- (3R)-hydroxy-(19Z,22Z,25Z,28Z)-tetratriacontatetraenoyl-CoA = (2E,19Z,22Z,25Z,28Z)-tetratriacontapentaenoyl-CoA + H2O (RHEA:39399)
- (3R)-hydroxy-(21Z,24Z,27Z,30Z)-hexatriacontatetraenoyl-CoA = (2E,21Z,24Z,27Z,30Z)-hexatriacontapentaenoyl-CoA + H2O (RHEA:39411)
- (3R)-hydroxy-(23Z,26Z,29Z,32Z)-octatriacontatetraenoyl-CoA = (2E,23Z,26Z,29Z,32Z)-octatriacontapentaenoyl-CoA + H2O (RHEA:39423)
- (3R)-hydroxy-(9Z,12Z,15Z,18Z,21Z)-tetracosapentaenoyl-CoA = (2E,9Z,12Z,15Z,18Z,21Z)-tetracosahexaenoyl-CoA + H2O (RHEA:39475)
- (3R)-hydroxy-(11Z,14Z,17Z,20Z,23Z)-hexacosapentaenoyl-CoA = (2E,11Z,14Z,17Z,20Z,23Z)-hexacosahexaenoyl-CoA + H2O (RHEA:39487)
- (3R)-hydroxy-(13Z,16Z,19Z,22Z,25Z)-octacosapentaenoyl-CoA = (2E,13Z,16Z,19Z,22Z,25Z)-octacosahexaenoyl-CoA + H2O (RHEA:39499)
- (3R)-hydroxy-(15Z,18Z,21Z,24Z,27Z)-triacontapentaenoyl-CoA = (2E,15Z,18Z,21Z,24Z,27Z)-triacontahexaenoyl-CoA + H2O (RHEA:39511)
- (3R)-hydroxy-(17Z,20Z,23Z,26Z,29Z)-dotriacontapentaenoyl-CoA = (2E,17Z,20Z,23Z,26Z,29Z)-dotriacontahexaenoyl-CoA + H2O (RHEA:39523)
- (3R)-hydroxy-(19Z,22Z,25Z,28Z,31Z)-tetratriacontapentaenoyl-CoA = (2E,19Z,22Z,25Z,28Z,31Z)-tetratriacontahexaenoyl-CoA + H2O (RHEA:39535)
- (3R)-hydroxy-(21Z,24Z,27Z,30Z,33Z)-hexatriacontapentaenoyl-CoA = (2E,21Z,24Z,27Z,30Z,33Z)-hexatriacontahexaenoyl-CoA + H2O (RHEA:39547)
- (3R)-hydroxy-(23Z,26Z,29Z,32Z,35Z)-octatriacontapentaenoyl-CoA = (2E,23Z,26Z,29Z,32Z,35Z)-octatriacontahexaenoyl-CoA + H2O (RHEA:39559)
- (3R)-hydroxy-(8Z,11Z,14Z,17Z,20Z,23Z)-hexacosahexaenoyl-CoA = (2E,8Z,11Z,14Z,17Z,20Z,23Z)-hexacosaheptaenoyl-CoA + H2O (RHEA:39579)
- (3R)-hydroxy-(10Z,13Z,16Z,19Z,22Z,25Z)-octacosahexaenoyl-CoA = (2E,10Z,13Z,16Z,19Z,22Z,25Z)-octacosaheptaenoyl-CoA + H2O (RHEA:39591)
- (3R)-hydroxy-(12Z,15Z,18Z,21Z,24Z,27Z)-triacontahexaenoyl-CoA = (2E,12Z,15Z,18Z,21Z,24Z,27Z)-triacontaheptaenoyl-CoA + H2O (RHEA:39603)
- (3R)-hydroxy-(14Z,17Z,20Z,23Z,26Z,29Z)-dotriacontahexaenoyl-CoA = (2E,14Z,17Z,20Z,23Z,26Z,29Z)-dotriacontaheptaenoyl-CoA + H2O (RHEA:39615)
- (3R)-hydroxy-(16Z,19Z,22Z,25Z,28Z,31Z)-tetratriacontahexaenoyl-CoA = (2E,16Z,19Z,22Z,25Z,28Z,31Z)-tetratriacontaheptaenoyl-CoA + H2O (RHEA:39627)
- (3R)-hydroxy-(18Z,21Z,24Z,27Z,30Z,33Z)-hexatriacontahexaenoyl-CoA = (2E,18Z,21Z,24Z,27Z,30Z,33Z)-hexatriacontaheptaenoyl-CoA + H2O (RHEA:39639)
- (R)-3-hydroxy-(11Z)-octadecenoyl-CoA = (2E,11Z)-octadecadienoyl-CoA + H2O (RHEA:39687)
- (R)-3-hydroxy-(13Z)-eicosenoyl-CoA = (2E,13Z)-eicosadienoyl-CoA + H2O (RHEA:39699)
- a very-long-chain (3R)-3-hydroxyacyl-CoA = a very-long-chain (2E)-enoyl-CoA + H2O (RHEA:45812)
- (3R)-hydroxyhexanoyl-CoA = (2E)-hexenoyl-CoA + H2O (RHEA:46720)
- (4E,8E)-10-(4-hydroxy-6-methoxy-7-methyl-3-oxo-1,3-dihydro-2-benzofuran-5-yl)-(3R)-hydroxy-4,8-dimethyldeca-4,8-dienoyl-CoA = (2E,4E,8E)-10-(4-hydroxy-6-methoxy-7-methyl-3-oxo-1,3-dihydro-2-benzofuran-5-yl)-4,8-dimethyldeca-2,4,8-trienoyl-CoA + H2O (RHEA:67216)
- (6E)-8-(4-hydroxy-6-methoxy-7-methyl-3-oxo-1,3-dihydro-2-benzofuran-5-yl)-(3R)-hydroxy-2,6-dimethyloct-6-enoyl-CoA = (2E,6E)-8-(4-hydroxy-6-methoxy-7-methyl-3-oxo-1,3-dihydro-2-benzofuran-5-yl)-2,6-dimethylocta-2,6-dienoyl-CoA + H2O (RHEA:67228)
- (22E)-3-oxochola-4,22-dien-24-oyl-CoA + H2O = (22R)-hydroxy-3-oxo-chol-4-ene-24-oyl-CoA (RHEA:72575)
- a short-chain (3R)-hydroxy fatty acyl-CoA = a short-chain (2E)-enoyl-CoA + H2O (RHEA:78863)
- a medium-chain (3R)-hydroxyacyl-CoA = a medium-chain (2E)-enoyl-CoA + H2O (RHEA:78867)
- a long-chain (3R)-hydroxyacyl-CoA = a long-chain (2E)-enoyl-CoA + H2O (RHEA:78931)

Enzymes curated in Swiss-Prot (16 proteins, 14 organisms):
- Aeromonas caviae (Aeromonas punctata): phaJ (O32472; experimental; PMID:9457873)
- Arabidopsis thaliana (Mouse-ear cress): ECH2 (Q8VYI3; experimental; PMID:16982622)
- Drosophila melanogaster (Fruit fly): Mfe2 (Q9VXJ0; experimental; PMID:21320074)
- Homo sapiens (Human): HSD17B4 (P51659; physiological direction right-to-left; experimental; PMID:10671535, PMID:9089413, PMID:15060085)
- Mycobacterium tuberculosis (strain ATCC 25618 / H37Rv): htdY (I6YBZ8; experimental; PMID:17240207, PMID:19136596); htdX (O53664; experimental; PMID:20511508); htdZ (P9WNP3; experimental; PMID:16963641, PMID:18375556, PMID:19136596)
- Rhodospirillum rubrum (strain ATCC 11170 / ATH 1.1.1 / DSM 467 / LMG 4362 / NCIMB 8255 / S1): phaJ (Q2RQ36; experimental; PMID:10709984)
- Candida tropicalis (Yeast): (P22414)
- Dictyostelium discoideum (Social amoeba): mfeB (Q54XZ0)
- Mus musculus (Mouse): Hsd17b4 (P51660; physiological direction right-to-left; by similarity)
- Mycobacterium bovis (strain ATCC BAA-935 / AF2122/97): htdZ (Q7U2S5; by similarity)
- Mycobacterium tuberculosis (strain CDC 1551 / Oshkosh): htdZ (P9WNP2; by similarity)
- Neurospora crassa (strain ATCC 24698 / 74-OR23-1A / CBS 708.71 / DSM 1257 / FGSC 987): fox-2 (Q01373)
- Rattus norvegicus (Rat): Hsd17b4 (P97852; physiological direction right-to-left; by similarity)
- Saccharomyces cerevisiae (strain ATCC 204508 / S288c) (Baker's yeast): FOX2 (Q02207)

Literature: PMID:16982622, PMID:9457873, PMID:1879422, PMID:15644212

Enzyme classification: EC 4.2.1.119, enoyl-CoA hydratase 2
Gene Ontology function: GO:0080023 (2E)-enoyl-CoA hydratase activity
Cross-references: Reactome R-HSA-5676637.3; Reactome R-HSA-8957389.3; KEGG R09698; MetaCyc RXN-7699
Rhea entry RHEA:26526.
